Increase, Vitellogenin mRNA leads to Delay, Ovarian maturation
Key event relationship 2738, AOP-Wiki
Upstream event: Increase, Vitellogenin mRNA
Downstream event: Delay, Ovarian maturation

Part of:
- Alcohol dehydrogenase leading to reproductive dysfunction (AOP 465)